Dexamethasone beloxil (USAN)
KEGG drug D02592

Properties:
* Formula: C29H35FO5
* Exact mass: 482.2469
* Mol weight: 482.5836

Efficacy:
* Anti-inflammatory, Glucocorticoid receptor agonist

Targets:
* NR3C1 (GR)

Pathways of the targets:
* Neuroactive ligand-receptor interaction (hsa04080)

Metabolism:
* Enzyme: CYP3A4

Interactions:
* CYP induction: CYP3A4

Class:
* Anti-inflammatory
* DG01955  Corticosteroid
* DG02068  Glucocorticoid
* Metabolizing enzyme substrate
* DG01633  CYP3A/CYP3A4 substrate
* DG02913  CYP3A4 substrate
* Metabolizing enzyme inducer
* DG02853  CYP3A/CYP3A4 inducer
* DG01635  CYP3A4 inducer

Classification:
* Anatomical Therapeutic Chemical (ATC) classification > A ALIMENTARY TRACT AND METABOLISM > A01 STOMATOLOGICAL PREPARATIONS > A01A STOMATOLOGICAL PREPARATIONS > A01AC Corticosteroids for local oral treatment > A01AC02 Dexamethasone
* Anatomical Therapeutic Chemical (ATC) classification > C CARDIOVASCULAR SYSTEM > C05 VASOPROTECTIVES > C05A AGENTS FOR TREATMENT OF HEMORRHOIDS AND ANAL FISSURES FOR TOPICAL USE > C05AA Corticosteroids > C05AA09 Dexamethasone
* Anatomical Therapeutic Chemical (ATC) classification > D DERMATOLOGICALS > D07 CORTICOSTEROIDS, DERMATOLOGICAL PREPARATIONS > D07A CORTICOSTEROIDS, PLAIN > D07AB Corticosteroids, moderately potent (group II) > D07AB19 Dexamethasone
* Anatomical Therapeutic Chemical (ATC) classification > D DERMATOLOGICALS > D07 CORTICOSTEROIDS, DERMATOLOGICAL PREPARATIONS > D07X CORTICOSTEROIDS, OTHER COMBINATIONS > D07XB Corticosteroids, moderately potent, other combinations > D07XB05 Dexamethasone
* Anatomical Therapeutic Chemical (ATC) classification > D DERMATOLOGICALS > D10 ANTI-ACNE PREPARATIONS > D10A ANTI-ACNE PREPARATIONS FOR TOPICAL USE > D10AA Corticosteroids, combinations for treatment of acne > D10AA03 Dexamethasone
* Anatomical Therapeutic Chemical (ATC) classification > H SYSTEMIC HORMONAL PREPARATIONS, EXCL. SEX HORMONES AND INSULINS > H02 CORTICOSTEROIDS FOR SYSTEMIC USE > H02A CORTICOSTEROIDS FOR SYSTEMIC USE, PLAIN > H02AB Glucocorticoids > H02AB02 Dexamethasone
* Anatomical Therapeutic Chemical (ATC) classification > R RESPIRATORY SYSTEM > R01 NASAL PREPARATIONS > R01A DECONGESTANTS AND OTHER NASAL PREPARATIONS FOR TOPICAL USE > R01AD Corticosteroids > R01AD03 Dexamethasone
* Anatomical Therapeutic Chemical (ATC) classification > S SENSORY ORGANS > S01 OPHTHALMOLOGICALS > S01B ANTIINFLAMMATORY AGENTS > S01BA Corticosteroids, plain > S01BA01 Dexamethasone
* Anatomical Therapeutic Chemical (ATC) classification > S SENSORY ORGANS > S01 OPHTHALMOLOGICALS > S01C ANTIINFLAMMATORY AGENTS AND ANTIINFECTIVES IN COMBINATION > S01CB Corticosteroids/antiinfectives/mydriatics in combination > S01CB01 Dexamethasone
* Anatomical Therapeutic Chemical (ATC) classification > S SENSORY ORGANS > S02 OTOLOGICALS > S02B CORTICOSTEROIDS > S02BA Corticosteroids > S02BA06 Dexamethasone
* Anatomical Therapeutic Chemical (ATC) classification > S SENSORY ORGANS > S03 OPHTHALMOLOGICAL AND OTOLOGICAL PREPARATIONS > S03B CORTICOSTEROIDS > S03BA Corticosteroids > S03BA01 Dexamethasone
* Drug groups > Anti-inflammatory > DG01955  Corticosteroid > DG02068  Glucocorticoid > DG00011  Dexamethasone
* Drug groups > Metabolizing enzyme substrate > DG01633  CYP3A/CYP3A4 substrate > DG02913  CYP3A4 substrate > DG00011  Dexamethasone
* Drug groups > Metabolizing enzyme inducer > DG02853  CYP3A/CYP3A4 inducer > DG01635  CYP3A4 inducer > DG00011  Dexamethasone
* Target-based classification of drugs > Nuclear receptors > Estrogen like receptors > 3-Ketosteroid receptor > NR3C1 (GR)
* Drug metabolizing enzymes and transporters [br08309.html] > Drug metabolizing enzymes

Comment:
* ATC code: A01AC02 C05AA09 D07AB19 D07XB05 D10AA03 H02AB02 R01AD03 S01BA01 S01CB01 S02BA06 S03BA01
* Chemical structure group: DG00011
* Product (DG00011): D00292<JP/US> D00975<JP/US> D01510<JP> D01615<JP> D01632<JP> D01948<JP> D07073<JP>

Cross-references:
* CAS: 150587-07-8
* PubChem: 17396763
* ChEBI: 177864
* LigandBox: D02592
